TyrR regulon
Pasteurella multocida subsp. multocida str. Pm70, RegPrecise 3

Biological process: Aromatic amino acid metabolism
Effector: Tyrosine; Phenylalanine
Regulator family: TyrR
Regulator locus tag: PM0908
Regulog: TyrR - Pasteurellales
Regulator type: Transcription factor
Regulation mode: activator (repressor)
Size: 5 genes in 4 operons
Method: comparative genomics reconstruction; positions are relative to the first gene's start codon

Regulated operons:
- tpl. Site: GTGTAAATAATAATTTACAA at -134 (score 6). Genes: tpl (PM0811): Tyrosine phenol-lyase (EC 4.1.99.2).
- tyrP. Sites: CTGTAAAATAATAATAACAC at -101 (score 4.7); CTGTAAAAAAATGGTTACAT at -82 (score 5.9). Genes: tyrP (PM0732): Tyrosine-specific transport protein.
- aroF-tyrA. Sites: ATGTAAATTATTTATTACAT at -86 (score 5.1); GTGTATATAAATGTTTACAT at -63 (score 5.9). Genes: aroF (PM0665): 2-keto-3-deoxy-D-arabino-heptulosonate-7-phosphate synthase (EC 2.5.1.54); tyrA (PM0664): Chorismate mutase I (EC 5.4.99.5) / Cyclohexadienyl dehydrogenase (EC 1.3.1.12)(EC 1.3.1.43).
- tyrR. Site: ATGTAAATTTATCTTTCCAG at -85 (score 5.3). Genes: tyrR (PM0908): Transcriptional regulator of aromatic amino acid biosynthesis.
